MNXR136976: transport of benzylacetate [extraorganism-cytosol](passive)

Reaction: benzyl acetate [side 1] = benzyl acetate [side 2]
Mass and charge balanced. Transport between compartments.
Compounds:
- benzyl acetate (MNXM3217; chebi:52051), C9H10O2, charge 0, SMILES CC(=O)OCC1=CC=CC=C1

The same reaction in each source database:
- ModelSEED rxn12408 (transport of benzylacetate [extraorganism-cytosol](passive); TRANS-RXN-CPD-6501; transport of benzylacetate (passive)): benzylacetate [outside] = benzylacetate [inside]
